An enzyme class
Reactions measured:
- H+ + NADPH + Glyceraldehyde <-> NADP+ + Glycerol

EC 1.1.1.372, D/L-glyceraldehyde reductase (SABIO-RK enzyme)
Class: Oxidoreductases > Acting on the CH-OH group of donors > With NAD(+) or NADP(+) as acceptor